Organism: Anaeromyxobacter dehalogenans (strain 2CP-C)

Sub-pathway: D-glyceraldehyde 3-phosphate and beta-D-fructose 6-phosphate from D-ribose 5-phosphate and D-xylulose 5-phosphate (non-oxidative stage)
Step 2 of 3: Transaldolase, gene tal (Adeh_4063), UniProt Q2IGW6, EC 2.2.1.2
  D-sedoheptulose 7-phosphate + D-glyceraldehyde 3-phosphate = D-erythrose 4-phosphate + beta-D-fructose 6-phosphate [RHEA:17053]
  Location: Cytoplasm
  Function: Transaldolase involved in the non-oxidative phase in the pentose phosphate pathway. Catalyzes the reversible conversion of sedoheptulose-7-phosphate and D-glyceraldehyde 3-phosphate into erythrose-4-phosphate and beta-D-fructose 6-phosphate. Transaldolase is important for the balance of metabolites in the pentose-phosphate pathway.
  Evidence for the pathway: by sequence model

Pathway: pentose phosphate pathway (carbohydrate degradation) in Anaeromyxobacter dehalogenans (strain 2CP-C).
